# PhoP regulon

Organism: Escherichia coli str. K-12 substr. W3110
Source: CollecTF

Activated targets (11):
- Y75_p3127: site TGTTTAGGTTTTGTTTA at NC_007779.1:3348240-3348256, Consensus search, DNA-array expression analysis, DNAse footprinting, EMSA, S1 nuclease protection [PMID:12813061 ], PMID 12813061
- Y75_p0544: site TGTTTAGGGTTTGTTTA at NC_007779.1:578169-578185, Consensus search, DNA-array expression analysis, DNAse footprinting, EMSA, S1 nuclease protection [PMID:12813061 ], PMID 12813061
Operon Y75_p1585 to Y75_p1584
  - Y75_p1585: site TGTTTAGAAACGATTGA at NC_007779.1:1683800-1683816, Consensus search, DNA-array expression analysis, DNAse footprinting, EMSA, S1 nuclease protection [PMID:12813061 ], PMID 12813061
  - Y75_p1584
- Y75_p1618: site TGTTTATAATTGGTTGA at NC_007779.1:1721450-1721466, Consensus search, DNA-array expression analysis, DNAse footprinting, EMSA, S1 nuclease protection [PMID:12813061 ], PMID 12813061
- Y75_p1800: site TAGTTAGGCGCTGTTTA at NC_007779.1:1910531-1910547, Consensus search, DNA-array expression analysis, DNAse footprinting, EMSA, S1 nuclease protection [PMID:12813061 ], PMID 12813061
- Y75_p4127: site GGTTTATCGTTGGTTTA at NC_007779.1:4472001-4472017, Consensus search, DNA-array expression analysis, DNAse footprinting, EMSA, S1 nuclease protection [PMID:12813061 ], PMID 12813061
Operon Y75_p1099 to Y75_p1100
  - Y75_p1099: site GGTTTATTTAATGTTTA at NC_007779.1:1192085-1192101, Consensus search, DNA-array expression analysis, DNAse footprinting, EMSA, S1 nuclease protection [PMID:12813061 ], PMID 12813061
  - Y75_p1100
- Y75_p0656: site TGTTTATGGGCGGTGTA at NC_007779.1:703620-703636, Consensus search, DNA-array expression analysis, EMSA, S1 nuclease protection [PMID:12813061 ], PMID 12813061
- Y75_p0151: site TGTTTGACGAGTATTTA at NC_007779.1:174944-174960, Consensus search, DNA-array expression analysis, EMSA, S1 nuclease protection [PMID:12813061 ], PMID 12813061

Regulator gene: P23836
